# (Gal)1 (GlcNAc4Me)1 (Neu5Ac)1
KEGG glycan G06570

[Properties]
Mass: 688.6
Composition: (Gal)1 (GlcNAc4Me)1 (Neu5Ac)1

[Cross-references]
CCSD
GlyTouCan: G51310BP
JCGGDB: JCGG-STR012560
